Virtual Cell model, repository ChrisAlexNorman/SynaSim: Two_Clusters_200nm_channels_sim-1

cloned from 'Two Clusters Master' owned by user cnorman
cloned from 'Model 2 - two clusters' owned by user Mendonca_et_al_2022
cloned from 'Model 2 - two clusters' owned by user SnFr_project1
cloned from 'Nat_Comm_project' owned by user virtual_synapse
cloned from 'CaM_project_11' owned by user yuliatimka_1_001
cloned from 'CaM_project_7' owned by user Volynski_1_001
cloned from 'CaM_project_6' owned by user yuliatimka_1_001
cloned from 'PCD_004_Gauss_pump1' owned by user Volynski_1_001
cloned from 'PCD_003_NL_pump1' owned by user yuliatimka_1_001
cloned from 'PCD_003_NL_pump1' owned by user Volynski_1_001
cloned from 'PCD_001' owned by user Volynski
cloned from '!Test model 1' owned by user yuliatimka

Compartments: extracellular; cytosol; Membrane

Species
- CaNrCaNrCaCrCaCr [cytosol]: initial (5.41E-9 * CaM1_initial)
- CaEnB2 [cytosol]: initial 16.551
- CaNrCaNrCaCtCr [cytosol]: initial (5.63E-8 * CaM1_initial)
- ATPCa [cytosol]: initial 0.014
- CaEnB1 [cytosol]: initial 10.304
- EnB2 [cytosol]: initial 78.449
- NtNtCtCt [cytosol]: initial (0.996 * CaM1_initial)
- CaNtNrCtCt [cytosol]: initial (4.79E-4 * CaM1_initial)
- NtNtCaCtCr [cytosol]: initial (0.00322 * CaM1_initial)
- pump [Membrane]: initial (z < 0.415)
- NtNtCaCrCaCr [cytosol]: initial (3.09E-4 * CaM1_initial)
- ATP [cytosol]: initial 57.986
- Ca [cytosol]: initial 0.05
- CaNrCaNrCtCt [cytosol]: initial (1.74E-5 * CaM1_initial)
- CaNtNrCaCrCaCr [cytosol]: initial (1.49E-7 * CaM1_initial)
- CaNtNrCaCtCr [cytosol]: initial (1.55E-6 * CaM1_initial)
- EnB1 [cytosol]: initial 84.696
- Ca_extracellular [extracellular]: initial 0
- ntntctct [cytosol]: initial ((0.996 * (((x ^ 2.0) + (y ^ 2.0) + (z ^ 2.0)) >= 0.0841) * (z < 0.245) * mem1 * CaM2_initial) + (0.996 * (z >= 0.245) * mem2 * CaM2_initial))
- Cantnrctct [cytosol]: initial ((4.79E-4 * (((x ^ 2.0) + (y ^ 2.0) + (z ^ 2.0)) >= 0.0841) * (z < 0.245) * mem1 * CaM2_initial) + (4.79E-4 * (z >= 0.245) * mem2 * CaM2_initial))
- ntntCactcr [cytosol]: initial ((0.00322 * (((x ^ 2.0) + (y ^ 2.0) + (z ^ 2.0)) >= 0.0841) * (z < 0.245) * mem1 * CaM2_initial) + (0.00322 * (z >= 0.245) * mem2 * CaM2_initial))
- CanrCanrctct [cytosol]: initial ((1.74E-5 * (((x ^ 2.0) + (y ^ 2.0) + (z ^ 2.0)) >= 0.0841) * (z < 0.245) * mem1 * CaM2_initial) + (1.74E-5 * (z >= 0.245) * mem2 * CaM2_initial))
- CantnrCactcr [cytosol]: initial ((1.55E-6 * (((x ^ 2.0) + (y ^ 2.0) + (z ^ 2.0)) >= 0.0841) * (z < 0.245) * mem1 * CaM2_initial) + (1.55E-6 * (z >= 0.245) * mem2 * CaM2_initial))
- ntntCacrCacr [cytosol]: initial ((3.09E-4 * (((x ^ 2.0) + (y ^ 2.0) + (z ^ 2.0)) >= 0.0841) * (z < 0.245) * mem1 * CaM2_initial) + (3.09E-4 * (z >= 0.245) * mem2 * CaM2_initial))
- CanrCanrCactcr [cytosol]: initial ((5.63E-8 * (((x ^ 2.0) + (y ^ 2.0) + (z ^ 2.0)) >= 0.0841) * (z < 0.245) * mem1 * CaM2_initial) + (5.63E-8 * (z >= 0.245) * mem2 * CaM2_initial))
- CantnrCacrCacr [cytosol]: initial ((1.49E-7 * (((x ^ 2.0) + (y ^ 2.0) + (z ^ 2.0)) >= 0.0841) * (z < 0.245) * mem1 * CaM2_initial) + (1.49E-7 * (z >= 0.245) * mem2 * CaM2_initial))
- CanrCanrCacrCacr [cytosol]: initial ((5.41E-9 * (((x ^ 2.0) + (y ^ 2.0) + (z ^ 2.0)) >= 0.0841) * (z < 0.245) * mem1 * CaM2_initial) + (5.41E-9 * mem2 * CaM2_initial * (z >= 0.245)))
- CaChC1PQ1_Membrane [Membrane]: initial ((x >= (xC1PQ1 - (0.5 * dC1PQ1))) * (x <= (xC1PQ1 + (0.5 * dC1PQ1))) * (y >= (yC1PQ1 - (0.5 * dC1PQ1))) * (y <= (yC1PQ1 + (0.5 * dC1PQ1))) * (z >= 0.42))
- CaChC1PQ2_Membrane [Membrane]: initial ((x >= (xC1PQ2 - (0.5 * dC1PQ2))) * (x <= (xC1PQ2 + (0.5 * dC1PQ2))) * (y >= (yC1PQ2 - (0.5 * dC1PQ2))) * (y <= (yC1PQ2 + (0.5 * dC1PQ2))) * (z >= 0.42))
- CaChC1PQ3_Membrane [Membrane]: initial ((x >= (xC1PQ3 - (0.5 * dC1PQ3))) * (x <= (xC1PQ3 + (0.5 * dC1PQ3))) * (y >= (yC1PQ3 - (0.5 * dC1PQ3))) * (y <= (yC1PQ3 + (0.5 * dC1PQ3))) * (z >= 0.42))
- CaChC1PQ4_Membrane [Membrane]: initial ((x >= (xC1PQ4 - (0.5 * dC1PQ4))) * (x <= (xC1PQ4 + (0.5 * dC1PQ4))) * (y >= (yC1PQ4 - (0.5 * dC1PQ4))) * (y <= (yC1PQ4 + (0.5 * dC1PQ4))) * (z >= 0.42))
- CaChC1PQ6_Membrane [Membrane]: initial ((x >= (xC1PQ6 - (0.5 * dC1PQ6))) * (x <= (xC1PQ6 + (0.5 * dC1PQ6))) * (y >= (yC1PQ6 - (0.5 * dC1PQ6))) * (y <= (yC1PQ6 + (0.5 * dC1PQ6))) * (z >= 0.42))
- CaChC1PQ5_Membrane [Membrane]: initial ((x >= (xC1PQ5 - (0.5 * dC1PQ5))) * (x <= (xC1PQ5 + (0.5 * dC1PQ5))) * (y >= (yC1PQ5 - (0.5 * dC1PQ5))) * (y <= (yC1PQ5 + (0.5 * dC1PQ5))) * (z >= 0.42))
- CaChC1PQ7_Membrane [Membrane]: initial ((x >= (xC1PQ7 - (0.5 * dC1PQ7))) * (x <= (xC1PQ7 + (0.5 * dC1PQ7))) * (y >= (yC1PQ7 - (0.5 * dC1PQ7))) * (y <= (yC1PQ7 + (0.5 * dC1PQ7))) * (z >= 0.42))
- CaChC1N1_Membrane [Membrane]: initial ((x >= (xC1N1 - (0.5 * dC1N1))) * (x <= (xC1N1 + (0.5 * dC1N1))) * (y >= (yC1N1 - (0.5 * dC1N1))) * (y <= (yC1N1 + (0.5 * dC1N1))) * (z >= 0.42))
- CaChC1N5_Membrane [Membrane]: initial ((x >= (xC1N5 - (0.5 * dC1N5))) * (x <= (xC1N5 + (0.5 * dC1N5))) * (y >= (yC1N5 - (0.5 * dC1N5))) * (y <= (yC1N5 + (0.5 * dC1N5))) * (z >= 0.42))
- CaChC1R1_Membrane [Membrane]: initial ((x >= (xC1R1 - (0.5 * dC1R1))) * (x <= (xC1R1 + (0.5 * dC1R1))) * (y >= (yC1R1 - (0.5 * dC1R1))) * (y <= (yC1R1 + (0.5 * dC1R1))) * (z >= 0.42))
- CaChC1N2_Membrane [Membrane]: initial ((x >= (xC1N2 - (0.5 * dC1N2))) * (x <= (xC1N2 + (0.5 * dC1N2))) * (y >= (yC1N2 - (0.5 * dC1N2))) * (y <= (yC1N2 + (0.5 * dC1N2))) * (z >= 0.42))
- CaChC1N8_Membrane [Membrane]: initial ((x >= (xC1N8 - (0.5 * dC1N8))) * (x <= (xC1N8 + (0.5 * dC1N8))) * (y >= (yC1N8 - (0.5 * dC1N8))) * (y <= (yC1N8 + (0.5 * dC1N8))) * (z >= 0.42))
- CaChC1N7_Membrane [Membrane]: initial ((x >= (xC1N7 - (0.5 * dC1N7))) * (x <= (xC1N7 + (0.5 * dC1N7))) * (y >= (yC1N7 - (0.5 * dC1N7))) * (y <= (yC1N7 + (0.5 * dC1N7))) * (z >= 0.42))
- CaChC1N4_Membrane [Membrane]: initial ((x >= (xC1N4 - (0.5 * dC1N4))) * (x <= (xC1N4 + (0.5 * dC1N4))) * (y >= (yC1N4 - (0.5 * dC1N4))) * (y <= (yC1N4 + (0.5 * dC1N4))) * (z >= 0.42))
- CaChC1N6_Membrane [Membrane]: initial ((x >= (xC1N6 - (0.5 * dC1N6))) * (x <= (xC1N6 + (0.5 * dC1N6))) * (y >= (yC1N6 - (0.5 * dC1N6))) * (y <= (yC1N6 + (0.5 * dC1N6))) * (z >= 0.42))
- CaChC1N3_Membrane [Membrane]: initial ((x >= (xC1N3 - (0.5 * dC1N3))) * (x <= (xC1N3 + (0.5 * dC1N3))) * (y >= (yC1N3 - (0.5 * dC1N3))) * (y <= (yC1N3 + (0.5 * dC1N3))) * (z >= 0.42))
- CaChC2N3_Membrane [Membrane]: initial ((x >= (xC2N3 - (0.5 * dC2N3))) * (x <= (xC2N3 + (0.5 * dC2N3))) * (y >= (yC2N3 - (0.5 * dC2N3))) * (y <= (yC2N3 + (0.5 * dC2N3))) * (z >= 0.42))
- CaChC2N1_Membrane [Membrane]: initial ((x >= (xC2N1 - (0.5 * dC2N1))) * (x <= (xC2N1 + (0.5 * dC2N1))) * (y >= (yC2N1 - (0.5 * dC2N1))) * (y <= (yC2N1 + (0.5 * dC2N1))) * (z >= 0.42))
- CaChC2N8_Membrane [Membrane]: initial ((x >= (xC2N8 - (0.5 * dC2N8))) * (x <= (xC2N8 + (0.5 * dC2N8))) * (y >= (yC2N8 - (0.5 * dC2N8))) * (y <= (yC2N8 + (0.5 * dC2N8))) * (z >= 0.42))
- CaChC2N7_Membrane [Membrane]: initial ((x >= (xC2N7 - (0.5 * dC2N7))) * (x <= (xC2N7 + (0.5 * dC2N7))) * (y >= (yC2N7 - (0.5 * dC2N7))) * (y <= (yC2N7 + (0.5 * dC2N7))) * (z >= 0.42))
- CaChC2N4_Membrane [Membrane]: initial ((x >= (xC2N4 - (0.5 * dC2N4))) * (x <= (xC2N4 + (0.5 * dC2N4))) * (y >= (yC2N4 - (0.5 * dC2N4))) * (y <= (yC2N4 + (0.5 * dC2N4))) * (z >= 0.42))
- CaChC2PQ7_Membrane [Membrane]: initial ((x >= (xC2PQ7 - (0.5 * dC2PQ7))) * (x <= (xC2PQ7 + (0.5 * dC2PQ7))) * (y >= (yC2PQ7 - (0.5 * dC2PQ7))) * (y <= (yC2PQ7 + (0.5 * dC2PQ7))) * (z >= 0.42))
- CaChC2N5_Membrane [Membrane]: initial ((x >= (xC2N5 - (0.5 * dC2N5))) * (x <= (xC2N5 + (0.5 * dC2N5))) * (y >= (yC2N5 - (0.5 * dC2N5))) * (y <= (yC2N5 + (0.5 * dC2N5))) * (z >= 0.42))
- CaChC2PQ5_Membrane [Membrane]: initial ((x >= (xC2PQ5 - (0.5 * dC2PQ5))) * (x <= (xC2PQ5 + (0.5 * dC2PQ5))) * (y >= (yC2PQ5 - (0.5 * dC2PQ5))) * (y <= (yC2PQ5 + (0.5 * dC2PQ5))) * (z >= 0.42))
- CaChC2N2_Membrane [Membrane]: initial ((x >= (xC2N2 - (0.5 * dC2N2))) * (x <= (xC2N2 + (0.5 * dC2N2))) * (y >= (yC2N2 - (0.5 * dC2N2))) * (y <= (yC2N2 + (0.5 * dC2N2))) * (z >= 0.42))
- CaChC2PQ2_Membrane [Membrane]: initial ((x >= (xC2PQ2 - (0.5 * dC2PQ2))) * (x <= (xC2PQ2 + (0.5 * dC2PQ2))) * (y >= (yC2PQ2 - (0.5 * dC2PQ2))) * (y <= (yC2PQ2 + (0.5 * dC2PQ2))) * (z >= 0.42))
- CaChC2PQ3_Membrane [Membrane]: initial ((x >= (xC2PQ3 - (0.5 * dC2PQ3))) * (x <= (xC2PQ3 + (0.5 * dC2PQ3))) * (y >= (yC2PQ3 - (0.5 * dC2PQ3))) * (y <= (yC2PQ3 + (0.5 * dC2PQ3))) * (z >= 0.42))
- CaChC2PQ1_Membrane [Membrane]: initial ((x >= (xC2PQ1 - (0.5 * dC2PQ1))) * (x <= (xC2PQ1 + (0.5 * dC2PQ1))) * (y >= (yC2PQ1 - (0.5 * dC2PQ1))) * (y <= (yC2PQ1 + (0.5 * dC2PQ1))) * (z >= 0.42))
- CaChC2PQ4_Membrane [Membrane]: initial ((x >= (xC2PQ4 - (0.5 * dC2PQ4))) * (x <= (xC2PQ4 + (0.5 * dC2PQ4))) * (y >= (yC2PQ4 - (0.5 * dC2PQ4))) * (y <= (yC2PQ4 + (0.5 * dC2PQ4))) * (z >= 0.42))
- CaChC2R1_Membrane [Membrane]: initial ((x >= (xC2R1 - (0.5 * dC2R1))) * (x <= (xC2R1 + (0.5 * dC2R1))) * (y >= (yC2R1 - (0.5 * dC2R1))) * (y <= (yC2R1 + (0.5 * dC2R1))) * (z >= 0.42))
- CaChC2PQ6_Membrane [Membrane]: initial ((x >= (xC2PQ6 - (0.5 * dC2PQ6))) * (x <= (xC2PQ6 + (0.5 * dC2PQ6))) * (y >= (yC2PQ6 - (0.5 * dC2PQ6))) * (y <= (yC2PQ6 + (0.5 * dC2PQ6))) * (z >= 0.42))
- CaChC2N6_Membrane [Membrane]: initial ((x >= (xC2N6 - (0.5 * dC2N6))) * (x <= (xC2N6 + (0.5 * dC2N6))) * (y >= (yC2N6 - (0.5 * dC2N6))) * (y <= (yC2N6 + (0.5 * dC2N6))) * (z >= 0.42))

Reactions
1. EnB2 reaction: EnB2 [cytosol] + Ca [cytosol] <=> CaEnB2 [cytosol]
   rate = (((Kf * EnB2) * Ca) - (Kr * CaEnB2))
   with Kf = 11 s-1.uM-1, Kr = 2.607 s-1
   in cytosol
2. (ddd): CaNtNrCaCtCr [cytosol] + Ca [cytosol] <=> CaNtNrCaCrCaCr [cytosol]
   rate = (((Kf * CaNtNrCaCtCr) * Ca) - (Kr * CaNtNrCaCrCaCr))
   with Kf = 25 s-1.uM-1, Kr = 13 s-1
   in cytosol
3. (aaa): NtNtCaCrCaCr [cytosol] + Ca [cytosol] <=> CaNtNrCaCrCaCr [cytosol]
   rate = (((Kf * NtNtCaCrCaCr) * Ca) - (Kr * CaNtNrCaCrCaCr))
   with Kf = 1540 s-1.uM-1, Kr = 160000 s-1
   in cytosol
4. (bb): CaNtNrCtCt [cytosol] + Ca [cytosol] <=> CaNrCaNrCtCt [cytosol]
   rate = (((Kf * CaNtNrCtCt) * Ca) - (Kr * CaNrCaNrCtCt))
   with Kf = 32000 s-1.uM-1, Kr = 44000 s-1
   in cytosol
5. (dd): NtNtCaCtCr [cytosol] + Ca [cytosol] <=> NtNtCaCrCaCr [cytosol]
   rate = (((Kf * NtNtCaCtCr) * Ca) - (Kr * NtNtCaCrCaCr))
   with Kf = 25 s-1.uM-1, Kr = 13 s-1
   in cytosol
6. (bbb): CaNtNrCaCtCr [cytosol] + Ca [cytosol] <=> CaNrCaNrCaCtCr [cytosol]
   rate = (((Kf * CaNtNrCaCtCr) * Ca) - (Kr * CaNrCaNrCaCtCr))
   with Kf = 32000 s-1.uM-1, Kr = 44000 s-1
   in cytosol
7. (dddd): Ca [cytosol] + CaNrCaNrCaCtCr [cytosol] <=> CaNrCaNrCaCrCaCr [cytosol]
   rate = (((Kf * Ca) * CaNrCaNrCaCtCr) - (Kr * CaNrCaNrCaCrCaCr))
   with Kf = 25 s-1.uM-1, Kr = 13 s-1
   in cytosol
8. (A): ntntctct [cytosol] + Ca [cytosol] <=> Cantnrctct [cytosol]
   rate = (((Kf * ntntctct) * Ca) - (Kr * Cantnrctct))
   with Kf = 1540 s-1.uM-1, Kr = 160000 s-1
   in cytosol
9. (cc): Ca [cytosol] + CaNtNrCtCt [cytosol] <=> CaNtNrCaCtCr [cytosol]
   rate = (((Kf * Ca) * CaNtNrCtCt) - (Kr * CaNtNrCaCtCr))
   with Kf = 168 s-1.uM-1, Kr = 2600 s-1
   in cytosol
10. (a): NtNtCtCt [cytosol] + Ca [cytosol] <=> CaNtNrCtCt [cytosol]
   rate = (((Kf * NtNtCtCt) * Ca) - (Kr * CaNtNrCtCt))
   with Kf = 1540 s-1.uM-1, Kr = 160000 s-1
   in cytosol
11. (C): ntntctct [cytosol] + Ca [cytosol] <=> ntntCactcr [cytosol]
   rate = (((Kf * ntntctct) * Ca) - (Kr * ntntCactcr))
   with Kf = 168 s-1.uM-1, Kr = 2600 s-1
   in cytosol
12. (CCC): CanrCanrctct [cytosol] + Ca [cytosol] <=> CanrCanrCactcr [cytosol]
   rate = (((Kf * CanrCanrctct) * Ca) - (Kr * CanrCanrCactcr))
   with Kf = 168 s-1.uM-1, Kr = 2600 s-1
   in cytosol
13. (BB): Ca [cytosol] + Cantnrctct [cytosol] <=> CanrCanrctct [cytosol]
   rate = (((Kf * Ca) * Cantnrctct) - (Kr * CanrCanrctct))
   with Kf = 32000 s-1.uM-1, Kr = 44000 s-1
   in cytosol
14. (CC): Ca [cytosol] + Cantnrctct [cytosol] <=> CantnrCactcr [cytosol]
   rate = (((Kf * Ca) * Cantnrctct) - (Kr * CantnrCactcr))
   with Kf = 168 s-1.uM-1, Kr = 2600 s-1
   in cytosol
15. (BBB): CantnrCactcr [cytosol] + Ca [cytosol] <=> CanrCanrCactcr [cytosol]
   rate = (((Kf * CantnrCactcr) * Ca) - (Kr * CanrCanrCactcr))
   with Kf = 32000 s-1.uM-1, Kr = 44000 s-1
   in cytosol
16. (DDD): CantnrCactcr [cytosol] + Ca [cytosol] <=> CantnrCacrCacr [cytosol]
   rate = (((Kf * CantnrCactcr) * Ca) - (Kr * CantnrCacrCacr))
   with Kf = 25 s-1.uM-1, Kr = 13 s-1
   in cytosol
17. (AAA): ntntCacrCacr [cytosol] + Ca [cytosol] <=> CantnrCacrCacr [cytosol]
   rate = (((Kf * ntntCacrCacr) * Ca) - (Kr * CantnrCacrCacr))
   with Kf = 1540 s-1.uM-1, Kr = 160000 s-1
   in cytosol
18. (BBBB): CantnrCacrCacr [cytosol] + Ca [cytosol] <=> CanrCanrCacrCacr [cytosol]
   rate = (((Kf * CantnrCacrCacr) * Ca) - (Kr * CanrCanrCacrCacr))
   with Kf = 32000 s-1.uM-1, Kr = 44000 s-1
   in cytosol
19. r2: ntntCacrCacr [cytosol] <=> NtNtCaCrCaCr [cytosol]
   rate = ((Kf * ntntCacrCacr) - (Kr * NtNtCaCrCaCr))
   with Kf = 1e+06 s-1, Kr = 0 s-1
   in cytosol
20. (ccc): Ca [cytosol] + CaNrCaNrCtCt [cytosol] <=> CaNrCaNrCaCtCr [cytosol]
   rate = (((Kf * Ca) * CaNrCaNrCtCt) - (Kr * CaNrCaNrCaCtCr))
   with Kf = 168 s-1.uM-1, Kr = 2600 s-1
   in cytosol
21. EnB1 reaction: EnB1 [cytosol] + Ca [cytosol] <=> CaEnB1 [cytosol]
   rate = (((Kf * EnB1) * Ca) - (Kr * CaEnB1))
   with Kf = 87 s-1.uM-1, Kr = 35.757 s-1
   in cytosol
22. (bbbb): Ca [cytosol] + CaNtNrCaCrCaCr [cytosol] <=> CaNrCaNrCaCrCaCr [cytosol]
   rate = (((Kf * Ca) * CaNtNrCaCrCaCr) - (Kr * CaNrCaNrCaCrCaCr))
   with Kf = 32000 s-1.uM-1, Kr = 44000 s-1
   in cytosol
23. (c): NtNtCtCt [cytosol] + Ca [cytosol] <=> NtNtCaCtCr [cytosol]
   rate = (((Kf * NtNtCtCt) * Ca) - (Kr * NtNtCaCtCr))
   with Kf = 168 s-1.uM-1, Kr = 2600 s-1
   in cytosol
24. (aa): NtNtCaCtCr [cytosol] + Ca [cytosol] <=> CaNtNrCaCtCr [cytosol]
   rate = (((Kf * NtNtCaCtCr) * Ca) - (Kr * CaNtNrCaCtCr))
   with Kf = 1540 s-1.uM-1, Kr = 160000 s-1
   in cytosol
25. (AA): ntntCactcr [cytosol] + Ca [cytosol] <=> CantnrCactcr [cytosol]
   rate = (((Kf * ntntCactcr) * Ca) - (Kr * CantnrCactcr))
   with Kf = 1540 s-1.uM-1, Kr = 160000 s-1
   in cytosol
26. (DD): ntntCactcr [cytosol] + Ca [cytosol] <=> ntntCacrCacr [cytosol]
   rate = (((Kf * ntntCactcr) * Ca) - (Kr * ntntCacrCacr))
   with Kf = 25 s-1.uM-1, Kr = 13 s-1
   in cytosol
27. r0: CanrCanrCacrCacr [cytosol] <=> CaNrCaNrCaCrCaCr [cytosol]
   rate = ((Kf * CanrCanrCacrCacr) - (Kr * CaNrCaNrCaCrCaCr))
   with Kf = 1e+06 s-1, Kr = 0 s-1
   in cytosol
28. r1: CantnrCacrCacr [cytosol] <=> CaNtNrCaCrCaCr [cytosol]
   rate = ((Kf * CantnrCacrCacr) - (Kr * CaNtNrCaCrCaCr))
   with Kf = 1e+06 s-1, Kr = 0 s-1
   in cytosol
29. Ca to ATP binding: Ca [cytosol] + ATP [cytosol] <=> ATPCa [cytosol]
   rate = (((Kf * Ca) * ATP) - (Kr * ATPCa))
   with Kf = 500 s-1.uM-1, Kr = 100000 s-1
   in cytosol
30. (DDDD): CanrCanrCactcr [cytosol] + Ca [cytosol] <=> CanrCanrCacrCacr [cytosol]
   rate = (((Kf * CanrCanrCactcr) * Ca) - (Kr * CanrCanrCacrCacr))
   with Kf = 25 s-1.uM-1, Kr = 13 s-1
   in cytosol
31. Membrane Extrusion pump: Ca_extracellular [extracellular] <=> Ca [cytosol]
   modifier: pump [Membrane] (raises the rate)
   rate = - (pump * beta * krem * (Ca - Ca_rest) / adjust)
   with Ca_rest = 0.05 uM
   in Membrane
32. Cluster1_PQ1: Ca_extracellular [extracellular] <=> Ca [cytosol]
   modifier: CaChC1PQ1_Membrane [Membrane]
   rate = CaChC1PQ1_Membrane * ((635.638732263864*t+-0.2823900542993795)*(t>=0.0005084720179709017)*(t<0.0006367971827102168)) + ((986.4239943618729*t+-0.5059745718172061)*(t>=0.00064980636952829)*(t<0.0006677668493833126)) + ((978.656842318156*t+-0.5007749757284641)*(t>=0.000668824537290663)*(t<0.000707721368651816)) + ((629.2207534510203*t+-0.25119811046102386)*(t>=0.000714817366897367)*(t<0.000926049756480275))
   in Membrane
33. Cluster1_PQ2: Ca_extracellular [extracellular] <=> Ca [cytosol]
   modifier: CaChC1PQ2_Membrane [Membrane]
   rate = CaChC1PQ2_Membrane * 0.0
   in Membrane
34. Cluster1_PQ3: Ca_extracellular [extracellular] <=> Ca [cytosol]
   modifier: CaChC1PQ3_Membrane [Membrane]
   rate = CaChC1PQ3_Membrane * 0.0
   in Membrane
35. Cluster1_PQ4: Ca_extracellular [extracellular] <=> Ca [cytosol]
   modifier: CaChC1PQ4_Membrane [Membrane]
   rate = CaChC1PQ4_Membrane * ((339.9588051754351*t+-0.13437872245959653)*(t>=0.0005235060274904769)*(t<0.0005380015126975233)) + ((856.6897879803332*t+-0.4134941948267225)*(t>=0.0005405697041117824)*(t<0.0007184886187531923))
   in Membrane
36. Cluster1_PQ6: Ca_extracellular [extracellular] <=> Ca [cytosol]
   modifier: CaChC1PQ6_Membrane [Membrane]
   rate = CaChC1PQ6_Membrane * ((552.1505501210585*t+-0.24837104583509506)*(t>=0.0005368724669258955)*(t<0.0005723730769298703)) + ((820.0185988684126*t+-0.4020328012959015)*(t>=0.0005751305907435544)*(t<0.0008658700562541628))
   in Membrane
37. Cluster1_PQ5: Ca_extracellular [extracellular] <=> Ca [cytosol]
   modifier: CaChC1PQ5_Membrane [Membrane]
   rate = CaChC1PQ5_Membrane * ((975.3950793535372*t+-0.49878568813573126)*(t>=0.0006399249547997013)*(t<0.0006532429036331952)) + ((955.5577175382409*t+-0.48570842776664186)*(t>=0.0006573637884318416)*(t<0.0007430236188782735)) + ((764.6810458222787*t+-0.34310976237430335)*(t>=0.0007506130523300765)*(t<0.000808647630128272))
   in Membrane
38. Cluster1_PQ7: Ca_extracellular [extracellular] <=> Ca [cytosol]
   modifier: CaChC1PQ7_Membrane [Membrane]
   rate = CaChC1PQ7_Membrane * ((920.7647730248166*t+-0.46413981740229115)*(t>=0.0006313510041469781)*(t<0.0007839972253916055))
   in Membrane
39. Cluster1_N1: Ca_extracellular [extracellular] <=> Ca [cytosol]
   modifier: CaChC1N1_Membrane [Membrane]
   rate = CaChC1N1_Membrane * ((523.4981036023854*t+-0.19840398269406986)*(t>=0.0006644320866035644)*(t<0.001058505041529709))
   in Membrane
40. Cluster1_N5: Ca_extracellular [extracellular] <=> Ca [cytosol]
   modifier: CaChC1N5_Membrane [Membrane]
   rate = CaChC1N5_Membrane * ((312.6125977459734*t+-0.05781250642963756)*(t>=0.00066512903004281)*(t<0.001346482545695999))
   in Membrane
41. Cluster1_R1: Ca_extracellular [extracellular] <=> Ca [cytosol]
   modifier: CaChC1R1_Membrane [Membrane]
   rate = CaChC1R1_Membrane * 0.0
   in Membrane
42. Cluster1_N2: Ca_extracellular [extracellular] <=> Ca [cytosol]
   modifier: CaChC1N2_Membrane [Membrane]
   rate = CaChC1N2_Membrane * 0.0
   in Membrane
43. Cluster1_N8: Ca_extracellular [extracellular] <=> Ca [cytosol]
   modifier: CaChC1N8_Membrane [Membrane]
   rate = CaChC1N8_Membrane * 0.0
   in Membrane
44. Cluster1_N7: Ca_extracellular [extracellular] <=> Ca [cytosol]
   modifier: CaChC1N7_Membrane [Membrane]
   rate = CaChC1N7_Membrane * 0.0
   in Membrane
45. Cluster1_N4: Ca_extracellular [extracellular] <=> Ca [cytosol]
   modifier: CaChC1N4_Membrane [Membrane]
   rate = CaChC1N4_Membrane * ((-697.201971398787*t+0.37412990640036736)*(t>=0.0004265240858180936)*(t<0.00047102987416023474)) + ((140.25394339783938*t+-0.02099013289219248)*(t>=0.0004723171530144223)*(t<0.0005551264147909732)) + ((871.1235618444152*t+-0.4280662604738101)*(t>=0.0005597523337293818)*(t<0.0008028418234556745))
   in Membrane
46. Cluster1_N6: Ca_extracellular [extracellular] <=> Ca [cytosol]
   modifier: CaChC1N6_Membrane [Membrane]
   rate = CaChC1N6_Membrane * ((860.2684963747319*t+-0.4261727251725887)*(t>=0.0005827091834050756)*(t<0.0008333246279861355))
   in Membrane
47. Cluster1_N3: Ca_extracellular [extracellular] <=> Ca [cytosol]
   modifier: CaChC1N3_Membrane [Membrane]
   rate = CaChC1N3_Membrane * ((483.4100368019426*t+-0.16872472513720216)*(t>=0.0004571897601501561)*(t<0.0006704398107081623)) + ((432.05359628434195*t+-0.13424277820993247)*(t>=0.0006705302553592659)*(t<0.001145681116013697))
   in Membrane
48. Cluster2_N3: Ca_extracellular [extracellular] <=> Ca [cytosol]
   modifier: CaChC2N3_Membrane [Membrane]
   rate = CaChC2N3_Membrane * 0.0
   in Membrane
49. Cluster2_N1: Ca_extracellular [extracellular] <=> Ca [cytosol]
   modifier: CaChC2N1_Membrane [Membrane]
   rate = CaChC2N1_Membrane * 0.0
   in Membrane
50. Cluster2_N8: Ca_extracellular [extracellular] <=> Ca [cytosol]
   modifier: CaChC2N8_Membrane [Membrane]
   rate = CaChC2N8_Membrane * ((632.9849374640584*t+-0.27417949664402125)*(t>=0.0004970360393348846)*(t<0.0006558922665394046)) + ((812.5036268126354*t+-0.3918626306975537)*(t>=0.0006562494184747348)*(t<0.0008542585325536187))
   in Membrane
51. Cluster2_N7: Ca_extracellular [extracellular] <=> Ca [cytosol]
   modifier: CaChC2N7_Membrane [Membrane]
   rate = CaChC2N7_Membrane * 0.0
   in Membrane
52. Cluster2_N4: Ca_extracellular [extracellular] <=> Ca [cytosol]
   modifier: CaChC2N4_Membrane [Membrane]
   rate = CaChC2N4_Membrane * 0.0
   in Membrane
53. Cluster2_PQ7: Ca_extracellular [extracellular] <=> Ca [cytosol]
   modifier: CaChC2PQ7_Membrane [Membrane]
   rate = CaChC2PQ7_Membrane * ((-308.2148820802071*t+0.1942257625477642)*(t>=0.00045363761321049834)*(t<0.0004991229675024063)) + ((775.8789630406246*t+-0.3518577077436583)*(t>=0.0005058063923943915)*(t<0.000746618784882106))
   in Membrane
54. Cluster2_N5: Ca_extracellular [extracellular] <=> Ca [cytosol]
   modifier: CaChC2N5_Membrane [Membrane]
   rate = CaChC2N5_Membrane * 0.0
   in Membrane
55. Cluster2_PQ5: Ca_extracellular [extracellular] <=> Ca [cytosol]
   modifier: CaChC2PQ5_Membrane [Membrane]
   rate = CaChC2PQ5_Membrane * ((683.8750760818822*t+-0.3151636764014038)*(t>=0.0005253298206659263)*(t<0.0006291165972732255)) + ((966.2472890647562*t+-0.49292793456554607)*(t>=0.0006382829401123177)*(t<0.0006422047406520413)) + ((929.8076832576559*t+-0.4693539328384977)*(t>=0.0006462590765367417)*(t<0.0007721845823578051)) + ((469.30145072480934*t+-0.11365576661176965)*(t>=0.0007725053402723059)*(t<0.0009750886507738857))
   in Membrane
56. Cluster2_N2: Ca_extracellular [extracellular] <=> Ca [cytosol]
   modifier: CaChC2N2_Membrane [Membrane]
   rate = CaChC2N2_Membrane * 0.0
   in Membrane
57. Cluster2_PQ2: Ca_extracellular [extracellular] <=> Ca [cytosol]
   modifier: CaChC2PQ2_Membrane [Membrane]
   rate = CaChC2PQ2_Membrane * ((457.1780148078413*t+-0.19744798257057677)*(t>=0.000538125926871609)*(t<0.0005480182210383074)) + ((781.1830164504984*t+-0.3767114980224242)*(t>=0.0005547897247306858)*(t<0.000890299357962896)) + ((161.56344136258963*t+0.17624226029734721)*(t>=0.0008958578739179727)*(t<0.00114105498116976))
   in Membrane
58. Cluster2_PQ3: Ca_extracellular [extracellular] <=> Ca [cytosol]
   modifier: CaChC2PQ3_Membrane [Membrane]
   rate = CaChC2PQ3_Membrane * 0.0
   in Membrane
59. Cluster2_PQ1: Ca_extracellular [extracellular] <=> Ca [cytosol]
   modifier: CaChC2PQ1_Membrane [Membrane]
   rate = CaChC2PQ1_Membrane * ((192.98656473198537*t+-0.05731124148360878)*(t>=0.0005084443885095482)*(t<0.0005250515483703584)) + ((395.10537929463766*t+-0.16403508460145183)*(t>=0.0005340914932296076)*(t<0.000538609310952966)) + ((587.1337280794233*t+-0.2675887915694016)*(t>=0.0005393584561553599)*(t<0.0005789923615729529)) + ((840.5227110874159*t+-0.4148170264185195)*(t>=0.0005845294649050371)*(t<0.0006161119363347021)) + ((864.2842222738524*t+-0.429265655968015)*(t>=0.0006200998187497308)*(t<0.0008324141148346278)) + ((327.5860943538989*t+0.01752816977475341)*(t>=0.0008325640434913204)*(t<0.0010189112089508138))
   in Membrane
60. Cluster2_PQ4: Ca_extracellular [extracellular] <=> Ca [cytosol]
   modifier: CaChC2PQ4_Membrane [Membrane]
   rate = CaChC2PQ4_Membrane * 0.0
   in Membrane
61. Cluster2_R1: Ca_extracellular [extracellular] <=> Ca [cytosol]
   modifier: CaChC2R1_Membrane [Membrane]
   rate = CaChC2R1_Membrane * ((982.8000000000517*t+-0.5034582000000355)*(t>=0.0006856649812929153)*(t<0.0006873612299526143)) + ((894.4453809095126*t+-0.4426929941505838)*(t>=0.0006877422649197791)*(t<0.0007778777686188635))
   in Membrane
62. Cluster2_PQ6: Ca_extracellular [extracellular] <=> Ca [cytosol]
   modifier: CaChC2PQ6_Membrane [Membrane]
   rate = CaChC2PQ6_Membrane * ((-137.42546671837712*t+0.11146260218634885)*(t>=0.0004672527565975601)*(t<0.0005114995446824316)) + ((232.3360509069408*t+-0.07786281155247976)*(t>=0.0005137924553300632)*(t<0.0005268946441623578)) + ((782.9214909367331*t+-0.3729021785163149)*(t>=0.000538570428039552)*(t<0.000654000883318119)) + ((619.538065543754*t+-0.2657119853318468)*(t>=0.000654929383185369)*(t<0.0009881157596173396))
   in Membrane
63. Cluster2_N6: Ca_extracellular [extracellular] <=> Ca [cytosol]
   modifier: CaChC2N6_Membrane [Membrane]
   rate = CaChC2N6_Membrane * 0.0
   in Membrane

Parameters
d = 0.005 um; N = 1e+09 1; F = 96485.3 1; Ca_rest = 0.05 uM; Charge = 7.539e-05 1; h = 0.04 um; krem = 1500 s-1; beta = 0.089 um; adjust = 1 molecules.um-2; tmax = 0.0008125 s; A0 = 234730 1; sigma = 0.0001452 s
V0 = 0.122088 um3; CaM1_initial = 100 uM; CaM2_initial = 0 uM; deltAP = 0.02 s; q1 = 0 s; q2 = 0.02 s; mem1 = 1 1; mem2 = 1 1; rd = 0.06 uM; dC1PQ1 = 0.01 um; dC1PQ3 = 0.01 um; dC1PQ6 = 0.01 um
dC1PQ4 = 0.01 um; dC1PQ5 = 0.01 um; dC1PQ7 = 0.01 um; dC1PQ2 = 0.01 um; dC1N1 = 0.01 um; dC1N5 = 0.01 um; dC1R1 = 0.01 um; dC1N2 = 0.01 um; dC1N8 = 0.01 um; dC1N7 = 0.01 um; dC1N4 = 0.01 um; dC1N6 = 0.01 um
dC1N3 = 0.01 um; dC2N3 = 0.01 um; dC2N1 = 0.01 um; dC2N8 = 0.01 um; dC2N7 = 0.01 um; dC2N4 = 0.01 um; dC2PQ7 = 0.01 um; dC2N5 = 0.01 um; dC2PQ5 = 0.01 um; dC2N2 = 0.01 um; dC2PQ2 = 0.01 um; dC2PQ3 = 0.01 um
dC2PQ1 = 0.01 um; dC2PQ4 = 0.01 um; dC2R1 = 0.01 um; dC2PQ6 = 0.01 um; dC2N6 = 0.01 um; xC1N1 = 0.0169169 um; xC1N2 = 0.0144048 um; xC1N3 = -0.0104035 um; xC1N4 = 0.0219953 um; xC1N5 = -0.00143222 um; xC1N6 = -0.00921376 um; xC1N7 = -0.00361893 um
xC1N8 = 0.0108173 um; yC1N1 = 0.0880549 um; yC1N2 = 0.086883 um; yC1N3 = 0.112075 um; yC1N4 = 0.0947561 um; yC1N5 = 0.0984833 um; yC1N6 = 0.102691 um; yC1N7 = 0.0977107 um; yC1N8 = 0.0874292 um; yC1R1 = 0.10095 um; xC1R1 = 0.00672152 um; xC2R1 = 0.000865576 um
yC2R1 = -0.0983576 um; xC2N1 = 0.00131318 um; xC2N2 = -0.00267661 um; xC2N3 = 0.00960952 um; xC2N4 = 0.0251382 um; xC2N5 = 0.0202095 um; xC2N6 = -0.0115339 um; xC2N7 = 0.000214055 um; xC2N8 = 0.0195907 um; yC2N1 = -0.0995716 um; yC2N2 = -0.104933 um; yC2N3 = -0.0900513 um
yC2N4 = -0.106088 um; yC2N5 = -0.103514 um; yC2N6 = -0.121767 um; yC2N7 = -0.0964897 um; yC2N8 = -0.0867058 um; xC2PQ1 = -0.0238622 um; xC2PQ2 = 0.00775159 um; xC2PQ3 = 0.000425189 um; xC2PQ4 = -0.0058321 um; xC2PQ5 = -0.0205822 um; xC2PQ6 = -0.0106004 um; xC2PQ7 = 0.0156374 um
yC2PQ1 = -0.100757 um; yC2PQ2 = -0.0991599 um; yC2PQ3 = -0.0973248 um; yC2PQ4 = -0.101322 um; yC2PQ5 = -0.109332 um; yC2PQ6 = -0.0881531 um; yC2PQ7 = -0.0834895 um; xC1PQ1 = 0.00233261 um; xC1PQ2 = -0.00900413 um; xC1PQ3 = 0.0222088 um; xC1PQ4 = 0.00298369 um; xC1PQ5 = -0.0262552 um
xC1PQ6 = 0.00910024 um; xC1PQ7 = 0.00173701 um; yC1PQ1 = 0.0870011 um; yC1PQ2 = 0.0822438 um; yC1PQ3 = 0.0981238 um; yC1PQ4 = 0.101891 um; yC1PQ5 = 0.104197 um; yC1PQ6 = 0.113994 um; yC1PQ7 = 0.070163 um